Reaction: Chitin + H2O <-> Acetate + Chitosan (SABIO-RK)

Helicobacter pylori: peptidoglycan-N-acetylglucosamine deacetylase (EC 3.5.1.104), pgdA (O25080). Source: Biochemical Characterization of Hypothetical Proteins from Helicobacter pylori (PMID 23825549).
  Chitin + H2O => Acetate + Chitosan; rate law Michaelis-Menten; pH 8, 30 °C; kcat 12.92 ± 0.9667 s^-1, concentration(unknown compound) 0 to 1.2e-08 M, kcat/Km(Chitin) 1.52e+04 M^-1 s^-1, Vmax 0.000115 ± 1.3e-05 M s^-1, Km(Chitin) 0.00085 ± 0.00014 M, concentration(Chitin) 0 to 100 mg/ml